Organism: Clostridium beijerincki NCIMB 8052
Source: RegPrecise 3
Regulator type: Transcription factor
Regulation mode: repressor
Size: 4 genes in 1 operons
Method: comparative genomics reconstruction; positions are relative to the first gene's start codon

Regulated operons:
Operon uxaC-uxaB-Cbei_1834-uxaT
  Sites: AGTTGTTAACGTTCACAAAA at -148 (score 5.8); AAATGTTCACGTGAACAGGG at -71 (score 5); TTTTGTTCACGTGAACAAAA at -39 (score 6.4)
  uxaC (Cbei_1832): Uronate isomerase (EC 5.3.1.12)
  uxaB (Cbei_1833): Altronate oxidoreductase (EC 1.1.1.58)
  Cbei_1834: HIT family protein
  uxaT (Cbei_1835): Galacturonate transporter UxaT

Regulon: ExuR regulon
Biological process: Galacturonate utilization
Effector: Galacturonate
Regulator family: LacI
Regulator locus tag: Cbei_1831
Regulog: ExuR - Clostridia-1
